Compound: Heme A
KEGG compound C15670

Properties
Formula: C49H56FeN4O6
Exact mass: 852.3549
Mol weight: 852.83

Reactions
Heme O + H2O + 2 Acceptor <=> Heme A + 2 Reduced acceptor (R07412, EC 1.17.99.9)
Hydroxyheme I <=> Heme A + H2O (R12683, EC 1.17.99.9)

Pathways
Porphyrin metabolism (map00860)
Metabolic pathways (map01100)
Biosynthesis of secondary metabolites (map01110)
Biosynthesis of cofactors (map01240)

Classification
Compounds with biological roles > Vitamins and cofactors > Cofactors > Coenzymes

Cross-references
PubChem: 47204997
